Reaction: PMF [side 1] + Cystyl-Glutaminyl-Methionine [side 1] = PMF [side 2] + Cystyl-Glutaminyl-Methionine [side 2]
Mass and charge balanced. Transport between compartments.

The same reaction in each source database:
- BiGG: H+ [cytosol] + Cystyl-Glutaminyl-Methionine [cytosol] = H+ [extracellular] + Cystyl-Glutaminyl-Methionine [extracellular]
- VMH: h [extracellular] + Cystyl-Glutaminyl-Methionine [extracellular] => h [cytosol] + Cystyl-Glutaminyl-Methionine [cytosol]

Names: Transport of CysGlnMet, Extracellular

Source identifiers: BiGG CYSGLNMETt, VMH CYSGLNMETt
MetaNetX MNXR155434
